Organism: Homo sapiens
Source: DIANA-TarBase

Experimentally supported targets (20):
CAPZA1, LCOR, SPAG7, ITPRIPL2, SERTAD2, TFRC, DUSP5, FAM13B, CDC42EP3, SNX11, BPTF, SH3PXD2A, RBM47, TNRC6A, PPP1R12A, PURB, PEBP1, ZBED4, ADCY6, TXNL1

microRNA: hsa-miR-624-5p
